Kinetic measurements of one enzymatic reaction
Escherichia coli: In phosphorous-containing anhydrides (EC 3.6.1).
  forward direction; rate law Michaelis-Menten; recombinant; pH 9.3, 37 °C; concentration(Mg2+) 0.02 M, Vmax/Km(GDPmannose) 0.095 ± 0.025 l g^-1 s^-1, Vmax 2.667e-05 ± 1.667e-06 mol s^-1 g^-1, Km(GDPmannose) 0.0003 ± 8e-05 M, concentration(GDPmannose) 0.0001 to 0.004 M

Reaction: H2O + GDPmannose <-> GDP + D-Mannose (SABIO-RK)
MetaNetX Reaction: MNXR172278